ACAD9: pathway-derived functional interactions
Reactome functional interaction network. Organism: Homo sapiens.

- ACAD9 is acted on by [activation] DMAC1, DMAC2, FOXRED1, SFXN4.
- ACAD9 is functionally linked, without direction, to [same complex, shared input] COA1, MT-ND1, MT-ND2, MT-ND3, MT-ND4, MT-ND5, MT-ND6, NDUFA1, NDUFA10, NDUFA11, NDUFA12, NDUFA13, NDUFA2, NDUFA3, NDUFA5, NDUFA6, NDUFA7, NDUFA8, NDUFA9, NDUFAB1, NDUFAF2, NDUFAF3, NDUFAF4, NDUFAF5, NDUFAF6, NDUFAF7, NDUFB1, NDUFB10, NDUFB11, NDUFB2, NDUFB3, NDUFB4, NDUFB5, NDUFB6, NDUFB7, NDUFB8, NDUFB9, NDUFC1, NDUFC2, NDUFS1, NDUFS2, NDUFS3, NDUFS4, NDUFS5, NDUFS6, NDUFS7, NDUFS8, NDUFV1, NDUFV2, NDUFV3, TIMMDC1, TMEM186.
- ACAD9 is functionally linked, without direction, to [same complex] ECSIT, NDUFAF1, TMEM126B.